Pathway figure: Changes in the Acetylcholinesterase Enzymatic Activity in Tumor Development and Progression
Paper: Changes in the Acetylcholinesterase Enzymatic Activity in Tumor Development and Progression. Benjamín Pérez-Aguilar, et al. Cancers (Basel). 2023 Sep;15(18):4629. PMC10526250, F1
Candidate Homo sapiens genes, from OCR of the figure and alias matching: E2F1, BAD, BAX

Caption: Selected nAChR-mediated proliferative and apoptosis signaling pathways. (A) Binding of ACh or nicotine to nAChRs induces the formation of the oligomeric complex, which consists of nAChR, β-arrestin, and Src; this complex activates Src. Activated Src triggers the MAP kinase pathway and induces the formation of the cyclin D1-Cdk4/6 complex, leading to the phosphorylation of Rb [,,]. The hyperphosphorylation of Rb releases the transcription factor E2F1 on proliferation-related gene promotors, leading to S-phase entry. The MAP kinase pathway also induces binding between the Rb-E2F1 dimer and Raf-1. The sustained mitogenic signaling leads to the dissociation of Raf-1 and Rb, leaving free E2F1. The increased influx of Ca2+ by nAChRs causes ERK1/2 and MEKK1 activation, MEKK1 activates NF-κB, and cell proliferation is induced [,,,,,]. (B) nAChR causes phosphorylation of Bad and Bax, thereby inactivating them and preventing apoptosis. Overexpression of Bcl-2 and its activation by nAChRs induces cell survival. The PKC, Akt, PKA, and MAP kinase pathways mediate this signaling. Created with Biorender.com (accessed on 12 June 2023).
